EC 1.5.1.50: dihydromonapterin reductase

Other names: H2-MPt reductase
Class: Oxidoreductases (EC 1.-.-.-) > Acting on the CH-NH group of donors (EC 1.5.-.-) > With NAD(+) or NADP(+) as acceptor (EC 1.5.1.-)
Reaction catalysed:
- 7,8-dihydromonapterin + NADPH + H(+) = 5,6,7,8-tetrahydromonapterin + NADP(+)
Rhea reactions: 7,8-dihydromonapterin + NADPH + H(+) = 5,6,7,8-tetrahydromonapterin + NADP(+) (RHEA:34847)
Comments:
- The enzyme, found in many Gram negative bacteria, also slowly reduces 7,8-dihydrofolate to 5,6,7,8-tetrahydrofolate (cf. EC 1.5.1.3, dihydrofolate reductase).
- The enzyme has no activity with NADH.

Swiss-Prot proteins (18 in 18 organisms):
- Citrobacter koseri (strain ATCC BAA-895 / CDC 4225-83 / SGSC4696): folM (A8AGY5)
- Enterobacter sp. (strain 638): folM (A4W9Z4)
- Escherichia coli (strain ATCC 8739 / DSM 1576 / NBRC 3972 / NCIMB 8545 / WDCM 00012 / Crooks): folM (B1IQY4)
- Escherichia coli (strain K12): folM (P0AFS3)
- Escherichia coli (strain SMS-3-5 / SECEC): folM (B1LET0)
- Escherichia coli (strain UTI89 / UPEC): folM (Q1RBJ2)
- Escherichia coli O139:H28 (strain E24377A / ETEC): folM (A7ZM66)
- Escherichia coli O157:H7: folM (P0AFS4)
- Escherichia coli O1:K1 / APEC: folM (A1ABF1)
- Escherichia coli O6:H1 (strain CFT073 / ATCC 700928 / UPEC): folM (Q8FHB1)
- Escherichia coli O6:K15:H31 (strain 536 / UPEC): folM (Q0THM2)
- Escherichia coli O9:H4 (strain HS): folM (A8A0E8)
- Klebsiella pneumoniae subsp. pneumoniae (strain ATCC 700721 / MGH 78578): folM (A6T8N3)
- Shigella boydii serotype 4 (strain Sb227): folM (Q320W2)
- Shigella dysenteriae serotype 1 (strain Sd197): folM (Q32G72)
- Shigella flexneri: folM (Q83RC9)
- Shigella flexneri serotype 5b (strain 8401): folM (Q0T4H1)
- Shigella sonnei (strain Ss046): folM (Q3Z1V9)
